Multi-mechanism application of PDEs in tumor-targeted therapy
Plant-derived exosomes: an emerging delivery platform for cancer therapy. Yu Zhou, et al. J Nanobiotechnology. 2026;24(NA). PMC12933916, F11

Multi-mechanism application of PDEs in tumor-targeted therapy. (A) Artemisia-derived nanovesicles (ADNVs) with mitochondrial DNA activate the cGAS-STING pathway to reset anti-tumor immunity and promote tumor eradication. Reproduced from ref [149]. (B) Schematic illustration of a lemon-derived exosome drug delivery system for overcoming multidrug resistance in cancer. Reproduced from ref [94]. (C) Preparation and in vivo mechanism schematic of ginger-derived nanoparticles (GDNVs) for targeted anti-tumor therapy. Reproduced from ref [159]. (D) Mechanistic scheme of Brucea javanica fruit-derived exosomes (BF-Exos) as biotherapeutics suppressing tumor progression and angiogenesis in triple-negative breast cancer. Reproduced from ref [31]

Possible Homo sapiens genes, matched automatically to the figure's text: CD86, CAV1, IRF3, TBK1, NPS, MTOR
